Target: TMSB4X
Organism: Homo sapiens
Identifier: P62328
Protein name: Thymosin beta-4

Regulation collected from pathway and interaction resources:
1. ILK (Scaffold protein ILK) acts on TMSB4X [HPRD, PhosphoPoint; PMID 15565145]
2. Signalling regulators without a cited paper, each activates TMSB4X: HGF, ZYX [Wang]
3. Signalling regulators without a cited paper, each acts on TMSB4X: TRIM24 [PhosphoPoint]
4. AR (Androgen receptor) induces transcription of TMSB4X [GEREDB, HTRIdb; PMID 17916567, 20610535]
5. FOXP3 (Forkhead box protein P3) regulates transcription of TMSB4X [HTRIdb; PMID 20554955]
6. Transcription factors without a cited paper, each regulates transcription of TMSB4X: ESR2 [TFe, DoRothEA confidence A]
7. Binding partners, no direction known: ACTA1 [BioGRID, HINT, HPRD; PMID 11812134, 9153421]; ACTB [HPRD, KEGG, Wang; PMID 11812134]; ACTG1 [BioGRID, HINT, HPRD, Lit-BM-17, Wang; PMID 15163409, 8617195, 10848969, 8630056, 9153421]; APLP1 [HPRD, SPIKE; PMID 16169070, 17145710]; IGSF21 [HPRD, SPIKE; PMID 16169070, 17145710]; MLH1 [HINT, IntAct, Lit-BM-17, SPIKE; PMID 17967441, 20706999]

Intercellular roles and location: ecm, extracellular, intracellular